# RNA (poly(C))
KEGG compound C02072

## Properties
Formula: C18H25N6O12P(C9H12N3O7P)n

## Cross-references
PubChem: 5158
ChEBI: 8757
